sulfite reductase

Organism: Saccharomyces cerevisiae S288C

Reactions catalysed:
Sulfite + 3 NADPH + 5 Hydrogen Ion => 3 Water + NADP + Hydrogen sulfide

Subunits:
NADPH-dependent diflavin oxidoreductase 1 (TAH18, UniProt Q12181), 8 copies, EC 1.18.1.-. Component of the cytosolic iron-sulfur (Fe-S) protein assembly (CIA) machinery. Required for the maturation of extramitochondrial Fe-S proteins. Part of an electron transfer chain functioning in an early step of cytosolic Fe-S biogenesis. Transfers electrons from NADPH to the Fe-S cluster of DRE2. Positively controls H(2)O(2)-induced cell death.
Sulfite reductase [NADPH] subunit beta (MET5, UniProt P47169), 4 copies, EC 1.8.1.2. Catalyzes the reduction of sulfite to sulfide, one of several activities required for the biosynthesis of L-cysteine from sulfate.